leucine-rich repeat-containing protein 7
KEGG ortholog K24055
Symbol: LRRC7

## Diseases
- Autosomal dominant intellectual developmental disorder (H00773)

## Functional classification
- KEGG Orthology (KO) > Brite Hierarchies > Protein families: signaling and cellular processes > Domain-containing proteins not elsewhere classified
- Domain-containing proteins not elsewhere classified > PDZ domain-containing proteins > Other PDZ domain-containing proteins

## Genes in model organisms
- Homo sapiens (human): LRRC7
- Mus musculus (house mouse): Lrrc7
- Rattus norvegicus (rat): Lrrc7
- Danio rerio (zebrafish): lrrc7

## References
- Wang L et al. Cloning and characterization of a novel splice variant of the brain-specific protein densin-180. Int J Mol Med 11:257-60 (2003) PMID:12525888
